A compound

[Properties]
* Formula: C4H7NO3
* Exact mass: 117.0426
* Mol weight: 117.10

[Reactions]
* (Z)-2-Methylureidoacrylate peracid + H2O <=> this compound + Carbamate (R09949, EC 3.5.1.110)
* (Z)-2-Methylureidoacrylate peracid + H2O <=> this compound + CO2 + Ammonia (R09950, EC 3.5.1.110)

The compound described above: (Z)-2-Methylperoxyaminoacrylate
KEGG compound C20250

[Cross-references]
* PubChem: 163311993
